Reaction: NADH (MNXM10) + (R)-(+)-citronellal (MNXM5387) = (R)-linalool (MNXM1106989) + NAD(+) (MNXM8)
Not balanced or not checked.
Compounds:
- NADH (MNXM10; chebi:57945), C21H27N7O14P2, charge -2, SMILES NC(=O)C1=CN([C@@H]2O[C@H](COP(=O)([O-])OP(=O)([O-])OC[C@H]3O[C@@H](N4C=NC5=C4N=CN=C5N)[C@H](O)[C@@H]3O)[C@@H](O)[C@H]2O)C=CC1
- (R)-(+)-citronellal (MNXM5387; chebi:299), C10H18O, charge 0, SMILES CC(C)=CCC[C@@H](C)CC=O
- (R)-linalool (MNXM1106989; chebi:28), C10H18O, charge 0, SMILES C=C[C@](C)(O)CCC=C(C)C
- NAD(+) (MNXM8; chebi:57540), C21H26N7O14P2, charge -1, SMILES NC(=O)C1=CC=C[N+]([C@@H]2O[C@H](COP(=O)([O-])OP(=O)([O-])OC[C@H]3O[C@@H](N4C=NC5=C4N=CN=C5N)[C@H](O)[C@@H]3O)[C@@H](O)[C@H]2O)=C1

The same reaction in each source database:
- ModelSEED: NAD + H+ + (-)-Linalool = NADH + (R)-(+)-Citronellal

Names: alcohol dehydrogenase [NAD(P)+]; ALCOHOL-DEHYDROGENASE-NADP+-RXN.c.metaexp.CPD-12885_CPD-8996_NAD_NADH; alcohol dehydrogenase [NAD(P)]; alcohol:NAD(P)+ oxidoreductase; aldehyde reductase (NADPH/NADH); retinal reductase; alcohol dehydrogenase [NAD(P)(+)]
EC numbers: 1.1.1.71 (alcohol dehydrogenase [NAD(P)(+)])
Source identifiers: ModelSEED rxn35974
MetaNetX MNXR181309
